Dihydrotestosterone
Danio rerio, Comparative Toxicogenomics Database, MeSH D013196

Dihydrotestosterone results in decreased expression of mRNA:
- abca1a, abca5, adat3, adcyap1a, adgrf6, afap1, aftpha, agt, ak8, aldh3b4, alg12, alg3, als2a, angptl4, ank1a, ankrd1b, anxa1b, aox5, apoc2, aqp8a.1, arhgap22a, arhgap23b, arl10, asb5a, atg9a, atl3, atoh1c, atp1b4, atp7a, avpr2aa, azin1a, bard1, bcl2l13, bfb, bhlhe23, birc2, btr22, cacna1fa, cacng5b, cacng7a, ccr12b.1, ccr12b.2, cdh13, cdh7a, cep97, cetp, cfap74, cgref1, chka, chrna2b, chs1, cidea, cipca, cldn10a, cldn15lb, cldn2, cldn7a, cldnk, cmtm3, col10a1a, col8a2, coq4, cpt1b, crabp1a, creld2, cry1a, cry3b, ctrb.1, cygb1, cyp2r1, cysltr3, dab1a, dalrd3, dazap1, dbh, dclre1a, dcst1, defbl1, dennd10, dhrs13a.2, dnaja3a, dock11, dok1a, dpydb, eaf1, efhd1, egln3, emilin3a, EMP1, enam, epd, epdl2, epor, esrra, f7i, fam149a, fam228a, fam43b, fbxo15, fbxw11b, fgg, fibcd1b, fkbp5, foxi2, foxl1, frrs1a, fshb, fut8b, gaa, gcm2, gfap, glra4b, gnb1l, gnb3a, gp9, gpat2, gpr184, gpx4a, hamp, hcar1-1, hebp2, helt, hes3, hmox1a, hnf1a, hoxc6a, hprt1, hs3st1, hspb9, htr3a, hyal3, ido1, ifih1, igf3, il20ra, insyn2ab, itcha, kcnc2, kcng4a, kcnh1a, kcns3a, kcns3b, klf3, klhl42, lamp2, lect2.1, lingo4a, lipca, lonrf1, lpin1a (PMID 29458080)
- lrp1bb, lrrc66, lrrc8db, lrrc9, lyrm5b, lztr1, magi2a, map1lc3cl, matn1, mavs, mbnl1, mbpb, mfge8b, mgmt, mid1ip1l, meioc, mpz, mylipa, ncapd3, ncf4, neu3.3, neurod6a, nfia, nfixa, nfixb, nhej1, nme2a, nmnat1, nmu, npffl, nr1d2b, nt5c1aa, oaz2b, olfcx2, olfml2ba, opn1lw2, or62c6, ormdl3, otofb, paplnb, paqr8, pard3bb, pcp4l1, pcsk2, pde4ca, pdxp, per1b, per2, pex11b, pex12, pfkfb3, pidd1, pik3r3a, pimr169, pkd1b, pkmyt1, pkp2, plcd3a, plp1a, ponzr3, ponzr4, ppm1j, ppp1r27a, ppp1r3db, prickle2b, prkag2a, prlh2r, prss56, ptn, pvalb5, pygl, qpctlb, rag2, rasal3, rasd1, rbp2b, rcvrn2, rel, rgl3a, rgs8, rhbdd1, rlbp1a, rnf113a, rpe65a, rpusd1, rpz2, rs1a, rtn4rl1b, rttn, s100z, scamp5b, sdr42e2, sema3fa, serpina10a, serpinb1l4, serping1, setd1ba, sez6a, sh2b1, sim1a, skp2, slain1a, slc12a9, slc13a2, slc16a4, slc1a2b, slc2a15a, slc30a2, slc35f3b, slc46a3, slc4a1b, slc6a1b, slco1f1, slco2b1, smad9, smg1, snx20, sorbs1, sox17, specc1la, specc1lb, spns3, spsb3b, srlb, sspo, st3gal1, st6galnac5a, star, stc2a, stk35, stoml3b, stpg1, stx12l, sult3st3, sult3st4, swt1, syndig1l, syne2a, syngr2b, syt5b, taar13e, taar18a, tacr1a, tacr2, tagln, TCIRG1, tefa, tefb, tgm1l4, tlr19.1 (PMID 29458080)
- tm4sf5, tmem107l, tmem150c, tmem64, tmtopsb, tmx3a, tp53, trim107, ttc7a, ttc7b, tulp1a, tulp1b, tysnd1, ubash3ba, ugt5b4, uox, usp11, valopb, vipr2, wasf1, zc3h7ba, zcchc14, znf395b, znf804a (PMID 29458080)

Dihydrotestosterone results in increased expression of mRNA:
- aacs, acat2, aclya, acsbg2, adcy8, afap1l1b, alg5, ankle2, arhgap18, arid5b, arl13a, atp8a2, c6ast4, chrna2a, clcn3, cpe, cyb5r2, cyp51a1, dbi, ddx1, dhcr24, dhcr7, dus2, ebp, fads2, fasn, fbxo8, fdft1, fdps, gabra3, gosr1, gramd1ba, hcar1-4, hmgcra, hmgcs1, hoxc13a, hsd17b7, idi1, impg2b, insig1, khnyn, lcmt2, ldlra, ldlrb, lim2.2, lipg, lrmda, lss, mid1ip1b, mindy1, msmo1, mvda, ndel1b, npas4a, nsdhl, nudt17, pdxdc1, pgap3, pgfb, pmt, prdm2b, rdh12, s100b, sc5d, scarb2a, scd, sdccag8, sigmar1, slc25a43, slc60a1b, sqlea, srebf2, stab2, stk17b, stmn4l, tasp1, tatdn3, tlcd3ba, tm6sf2b, tm7sf2, tmem97, ttc39c, ttn.2, ubr4, zdhhc20a (PMID 29458080)
- cyp19a1b (PMID 25583509)

Dihydrotestosterone binds to protein:
- shbg (PMID 18725242)

Interactions in context:
- Dihydrotestosterone binds to and results in increased activity of AR protein (PMID 33049310)
- Flutamide inhibits the reaction [Dihydrotestosterone results in increased expression of CYP19A1B mRNA] (PMID 25583509)
- Fulvestrant inhibits the reaction [Dihydrotestosterone results in increased expression of CYP19A1B mRNA] (PMID 25583509)
- Dihydrotestosterone binds to and results in increased activity of ESR2A protein (PMID 33049310)
- Dihydrotestosterone binds to and results in increased activity of ESR2B protein (PMID 33049310)
- 4-tert-octylcatechol inhibits the reaction [Dihydrotestosterone binds to SHBG protein] (PMID 18725242)
- Coumestrol inhibits the reaction [Dihydrotestosterone binds to SHBG protein] (PMID 18725242)
- Hexestrol inhibits the reaction [Dihydrotestosterone binds to SHBG protein] (PMID 18725242)
- podocarpic acid inhibits the reaction [Dihydrotestosterone binds to SHBG protein] (PMID 18725242)
- Thyronines inhibits the reaction [Dihydrotestosterone binds to SHBG protein] (PMID 18725242)
- Dihydrotestosterone binds to and results in increased activity of THRB protein (PMID 33049310)

Effects on cell and tissue processes:
- Dihydrotestosterone affects locomotory behavior (PMID 29078070)
- Dihydrotestosterone results in increased neurogenesis, in Embryonic Structures, Hypothalamus (PMID 25583509)
- Flutamide inhibits the reaction [Dihydrotestosterone results in increased neurogenesis], in Embryonic Structures, Hypothalamus (PMID 25583509)
- [bisphenol AF affects steroid metabolic process] which results in increased secretion of Dihydrotestosterone, in Gonads (PMID 36801538)
- [fluorene-9-bisphenol affects steroid metabolic process] which results in increased secretion of Dihydrotestosterone, in Gonads (PMID 36801538)
